Organism: Homo sapiens
Source: miRTarBase
Content: experimentally tested microRNA to target interactions; genes are those of the organism named

Repressed targets with strong evidence (7):
- BIRC5 (baculoviral IAP repeat containing 5): Luciferase reporter assay, Microarray, qRT-PCR, Western blot; PMID 26485640
- DACH1 (dachshund family transcription factor 1): ChIP-seq, Immunohistochemistry (IHC), In situ hybridization, Luciferase reporter assay, qRT-PCR, Western blotting (site UUCUCCAUUGAUUUUCACCUGUG); PMID 33867818
- ERBB2 (erb-b2 receptor tyrosine kinase 2): Luciferase reporter assay; PMID 24148764
- FOXM1 (forkhead box M1): ChIP-seq, Immunohistochemistry (IHC), In situ hybridization, Luciferase reporter assay, qRT-PCR, Western blotting (site CTCAGCAATAAACAAGCAACAAGC); PMID 33867818
- PCDH10 (protocadherin 10): ChIP-seq, Immunohistochemistry (IHC), In situ hybridization, Luciferase reporter assay, qRT-PCR, Western blotting (site UGAUUAUGUUCUUUUCACCUGUG); PMID 33867818
- PIK3R2 (phosphoinositide-3-kinase regulatory subunit 2): Luciferase reporter assay, Microarray, qRT-PCR, Western blot (site gggguccgaacucccccacccca, cugcgagaaguucacccaccccc); PMID 26485640
- SMAD4 (SMAD family member 4): Luciferase reporter assay, Western blotting, Immunohistochemistry (IHC), ChIP-seq, qRT-PCR, In situ hybridization (site UGAUUAUGUUCUUUUCACCUGUG); PMID 33867818

Weak evidence from HITS-CLIP, PMID 19536157 (3):
DDX47 PCLAF PHF12

Weak evidence from HITS-CLIP, PMID 23313552 (18):
ABHD18, ACOT9, ADO, ASB16, CCDC198, FOXRED2, GPN2, IRAK4, ISG20L2, KLHL27, LINC00598, MAST3, MRI1, MYO1F, PLAA, PRXL2A, SLC6A4, SPRING1

Weak evidence from HITS-CLIP, PMID 23706177 (3):
- GJD3 (gap junction protein delta 3)
- N4BP2L2 (NEDD4 binding protein 2 like 2)
- ZNF785 (zinc finger protein 785)

Weak evidence from HITS-CLIP, PMID 23824327 (19):
ARFGEF2 CAV2 CEACAM5 CYB5A DCTN5 ELK1 KCNMB1 MAN1C1 NACC2 NLRP12 NPBWR1 NSMCE2 PAK4 PRKX RDH13 RESF1 SLC25A37 ZNF48 ZNF677

Weak evidence from HITS-CLIP, PMID 24906430 (4):
- TMOD3 (tropomodulin 3)
- DARS2 (aspartyl-tRNA synthetase 2, mitochondrial)
- STPG1 (sperm tail PG-rich repeat containing 1)
- REEP5 (receptor accessory protein 5)

Weak evidence from HITS-CLIP, PMID 27418678 (4):
- DGKE (diacylglycerol kinase epsilon)
- MPPE1 (metallophosphoesterase 1)
- SLC44A4 (solute carrier family 44 member 4)
- ST6GAL2 (ST6 beta-galactoside alpha-2,6-sialyltransferase 2)

Weak evidence from PAR-CLIP, PMID 20371350 (5):
NUFIP2, TSC22D2, COX6B1, PAGR1, PKNOX1

Weak evidence from PAR-CLIP, PMID 21572407 (3):
- RUNX1T1 (RUNX1 partner transcriptional co-repressor 1)
- WDR77 (WD repeat domain 77)
- SUMO1 (small ubiquitin like modifier 1)

Weak evidence from PAR-CLIP, PMID 22012620 (7):
DSN1, SHISA9, PIGV, WDR97, RAB32, SURF6, ESRRB

Weak evidence from PAR-CLIP, PMID 22100165 (1):
- GABRB3 (gamma-aminobutyric acid type A receptor subunit beta3)

Weak evidence from PAR-CLIP, PMID 23446348 (21):
TAOK1, DNAJC10, ABRAXAS1, GPR157, RPL23, H2AC19, ZNF44, H2AC18, ZNF354B, NIPAL1, SOCS5, RBM28, TUBA1B, TTF2, ZNF791, DIP2A, CACYBP, HSPA4L, TRIM24, SLC27A4, MRNIP

Weak evidence from PAR-CLIP, PMID 23592263 (51):
- ADORA2B (adenosine A2b receptor)
- AGPAT5 (1-acylglycerol-3-phosphate O-acyltransferase 5)
- AK2 (adenylate kinase 2)
- ANKRD33B (ankyrin repeat domain 33B)
- AR (androgen receptor)
- ARID5B (AT-rich interaction domain 5B)
- ARL10 (ARF like GTPase 10)
- BTF3L4 (basic transcription factor 3 like 4)
- BTG2 (BTG anti-proliferation factor 2)
- CAD (carbamoyl-phosphate synthetase 2, aspartate transcarbamylase, and dihydroorotase)
- CD81 (CD81 molecule)
- CRTAP (cartilage associated protein)
- DIRAS1 (DIRAS family GTPase 1)
- EDARADD (EDAR associated via death domain)
- ELOVL1 (ELOVL fatty acid elongase 1)
- FARSA (phenylalanyl-tRNA synthetase subunit alpha)
- FHL2 (four and a half LIM domains 2)
- FOXC1 (forkhead box C1)
- FXR2 (FMR1 autosomal homolog 2)
- GBA2 (glucosylceramidase beta 2)
- GPIHBP1 (glycosylphosphatidylinositol anchored high density lipoprotein binding protein 1)
- GPR137C (G protein-coupled receptor 137C)
- HSPA4 (heat shock protein family A (Hsp70) member 4)
- IFITM1 (interferon induced transmembrane protein 1)
- LCE1A (late cornified envelope 1A)
- MANBAL (mannosidase beta like)
- MTAP (methylthioadenosine phosphorylase)
- MTDH (metadherin)
- MTFR1 (mitochondrial fission regulator 1)
- NECAB3 (N-terminal EF-hand calcium binding protein 3)
- NFAT5 (nuclear factor of activated T cells 5)
- NHLRC3 (NHL repeat containing 3)
- NUP153 (nucleoporin 153)
- PFKFB2 (6-phosphofructo-2-kinase/fructose-2,6-biphosphatase 2)
- PIGO (phosphatidylinositol glycan anchor biosynthesis class O)
- PITPNA (phosphatidylinositol transfer protein alpha)
- PLXND1 (plexin D1)
- PNMA8B (PNMA family member 8B)
- RABEP1 (rabaptin, RAB GTPase binding effector protein 1)
- RTL8A (retrotransposon Gag like 8A)
- SGK1 (serum/glucocorticoid regulated kinase 1)
- SKI (SKI proto-oncogene)
- SOD2 (superoxide dismutase 2)
- SUB1 (SUB1 regulator of transcription)
- SUGT1 (SGT1 assembly cochaperone of MIS12 kinetochore complex)
- SYNGR2 (synaptogyrin 2)
- SYNJ2BP (synaptojanin 2 binding protein)
- TMEM37 (transmembrane protein 37)
- TTLL12 (tubulin tyrosine ligase like 12)
- TTLL9 (tubulin tyrosine ligase like 9)
- TXNDC16 (thioredoxin domain containing 16)

Weak evidence from PAR-CLIP, PMID 24398324 (2):
AP3B2, ELOC

Weak evidence from PAR-CLIP, PMID 26701625 (14):
- DNAJB14 (DnaJ heat shock protein family (Hsp40) member B14)
- EIF4H (eukaryotic translation initiation factor 4H)
- IFITM3 (interferon induced transmembrane protein 3)
- NPTXR (neuronal pentraxin receptor)
- PKM (pyruvate kinase M1/2)
- PLAGL2 (PLAG1 like zinc finger 2)
- PNPLA2 (patatin like domain 2, triacylglycerol lipase)
- RAB1B (RAB1B, member RAS oncogene family)
- RNF187 (ring finger protein 187)
- RPL13A (ribosomal protein L13a)
- SHANK3 (SH3 and multiple ankyrin repeat domains 3)
- SOWAHC (sosondowah ankyrin repeat domain family member C)
- TGFBR3L (transforming growth factor beta receptor 3 like)
- VKORC1L1 (vitamin K epoxide reductase complex subunit 1L1)

Weak evidence from PAR-CLIP, PMID 27292025 (9):
- ARHGEF39 (Rho guanine nucleotide exchange factor 39)
- LFNG (LFNG O-fucosylpeptide 3-beta-N-acetylglucosaminyltransferase)
- SLC1A5 (solute carrier family 1 member 5)
- KIF3A (kinesin family member 3A)
- ABHD12 (abhydrolase domain containing 12, lysophospholipase)
- PRR5-ARHGAP8 (PRR5-ARHGAP8 readthrough)
- STRIP2 (striatin interacting protein 2)
- ALDOA (aldolase, fructose-bisphosphate A)
- C3 (complement C3)

microRNA: hsa-miR-552-3p
